MNXR176535: coumaryl alcohol:acetate esterase

Reaction: (E)-coumaryl acetate (MNXM11160) + H2O (WATER) = (E)-4-coumaroyl alcohol (MNXM1368977) + H(+) (MNXM1) + acetate (MNXM26)
Mass and charge balanced.
Compounds:
- (E)-coumaryl acetate (MNXM11160; chebi:73346), C11H12O3, charge 0, SMILES CC(=O)OC/C=C/C1=CC=C(O)C=C1
- H2O (WATER; mnx:WATER), H2O, charge 0, SMILES [H]O[H]
- (E)-4-coumaroyl alcohol (MNXM1368977; chebi:64555), C9H10O2, charge 0, SMILES OC/C=C/C1=CC=C(O)C=C1
- H(+) (MNXM1; mnx:PROTON), H, charge 1, SMILES [H+]
- acetate (MNXM26; chebi:30089), C2H3O2, charge -1, SMILES CC(=O)[O-]

The same reaction in each source database:
- ModelSEED rxn23269 (coumaryl alcohol:acetate esterase; RXN-12954.c): Acetate + H+ + p-Coumaryl alcohol = H2O + coumaryl acetate
